SNORD90 (Homo sapiens): relations recorded in Comparative Toxicogenomics Database

SNORD90 is affected by aflatoxin B1 [PMID 27153756]; versicolorin A [PMID 32106047].